Caption: Design of coumarin derivatives and coumarin–cinnamic acid hybrids as anti-cancer agents.
Paper: Design and Synthesis of Coumarin Derivatives as Cytotoxic Agents through PI3K/AKT Signaling Pathway Inhibition in HL60 and HepG2 Cancer Cells. Safaa M. Kishk, et al. Molecules. 2022 Oct;27(19):6709. PMC9571264, F2
Pathway figure: Design and Synthesis of Coumarin Derivatives as Cytotoxic Agents through PI3K/AKT Signaling Pathway Inhibition in HL60 and HepG2 Cancer Cells
